SEED subsystem: Late competence

This SS is a merger and extension of the subsystems "gram plus late competence" by alexS and "Gram Positive Competence" by RamyA.

Bacillus cereus G9241 is a draft genome with 207 contigs. fig|269801.1.peg.3909 and 3910 are the real ComFA & ComFC pegs 4727/4726 and 2762/2763 are on redundant contigs.